EC 2.3.1.255: N-terminal amino-acid Nalpha-acetyltransferase NatA (BRENDA) (part 2 of 4)
Reaction: acetyl-CoA + an N-terminal-glycyl-[protein] = an N-terminal-Nalpha-acetyl-glycyl-[protein] + CoA
Variants in Homo sapiens: A6P (NAA10 variant c.16G>C has been identified in a male with intelectual disability and hypertrophic cardiomyopathy. A6P protein is highly reduced in its capacity to form the NatA complex, and displays a moderate reduction in monomeric NAA10 N-acteyltransferase function) [McTiernan 2022]; E157K (NAA10 variant c.469G>A has been identified in a baby girl with cerebellar vermian hypoplasia with cystic dilatation of the 4th ventricle, a left pneumothorax and a heart murmur. Mutation does not impair NAA10-NAA15 binding and displays a moderate reduction in monomeric NAA10 N-acteyltransferase function) [McTiernan 2022]; F128L (NAA10 variant c.384T>G has been identified in a boy with mixed specific developmental disorder) [McTiernan 2022]; Q129P (NAA10 variant c.386A>C has been identified in a female with contractures at the major joints, spasticity, and dysconjugate gaze. Mutation does not impair NAA10-NAA15 binding but and displays almost complete loss of monomeric NAA10 N-acteyltransferase function) [McTiernan 2022]; R79C (NAA10 variant c.235C>T has been identified in several male family members with intelectual disability. Mutation does not impair NAA10-NAA15 binding and displays a moderate reduction in monomeric NAA10 N-acteyltransferase function) [McTiernan 2022]
Subunits in Homo sapiens: x * 26000, calculated from amino acid sequence [Doerfel 2015]; monomer (active form) [Vo 2020]; size-exclusion analysis reveals that most recombinant hARD1/NAA10 form oligomers over time, resulting in the loss of KAT activity. After purification, rhARD1/NAA10 mainly exists in a high oligomeric state and has only a few monomers. The NAT activity is highest for the monomeric enzyme, about 2fold higher compared to the oligomeric enzyme and about 20% higher compared to the dimeric enzyme [Vo 2020]; the oligomeric recombinant hARD1/NAA10 loses the ability for lysine acetylation, while the monomeric form clearly shows lysine acetylation activity in vitro [Vo 2020]; the NatA enzyme complex is composed of the subunits Naa10 and Naa15 [Lyon 2019]
Molecular weight in Homo sapiens: 26000 Da [Doerfel 2015]
pH optimum in Homo sapiens: 8.5 (acetylation assay) [Arnesen 2009]; 8.5 (assay at) [Arnesen 2010, Ree 2019, BRENDA reference 756642]; 8 (assay at) [Chien 2018, Vo 2020]; 8 [Vo 2020]
pH range in Homo sapiens: 8-9 (activity range, inactive below) [Vo 2020]
Temperature optimum in Homo sapiens: 37 °C (acetylation assay) [Arnesen 2009]; 37 °C (assay at) [Arnesen 2010, Ree 2019, Chien 2018, BRENDA reference 756642, Vo 2020]
Thermal stability in Homo sapiens: 95 °C (30 min, inactivation) [Vo 2020]
Cloning in Homo sapiens: a plasmid expressing hNaa16p, NARG1L-FLAG, is used [Arnesen 2009]; cloning of V5-tagged hNaa15p, hNaa25p, and hNaa35p from HEK-293 cell genomic DNA, expression of His-tagged and maltose binding protein-tagged subunits hNaa15p, hNaa10p, and hNaa50p in Escherichia coli, efficient expression of MBP-hNaa15p requires coexpression of pDC952, a plasmid carrying the Escherichia coli argU gene [Arnesen 2010]; expressed in Escherichia coli Rosetta (DE3)pLysS cells [Magin 2016]; gene NAA10, genotyping, recombinant expression of His-MBP-tagged wild-type and mutant Naa10 in Escherichia coli and in HeLa cells [McTiernan 2018]; gene NAA10, DNA and amino acid sequence determination and analysis, genotyping, recombinant expression of His-MBP-tagged wild-type and mutant Naa10 in Escherichia coli strain BL21 Star DE3 [Ree 2019]; gene NAA10, recombinant expression of the enzyme in human 293T cells using a lentiviral vector, recombinant expression of GST-tagged wild-type and mutant Naa10 enzymes in Escherichia coli strain BL21 [Chien 2018]; gene NAA10, genotyping, sequence comparisons, enzyme expression analysis [BRENDA reference 756642]; gene NAA10, recombinant expression of His-tagged ARD1/Naa10 in Escherichia coli strain BL21, recombinant expression of GST-tagged enzyme in Escherichia coli strain BL21 [Vo 2020]; recombinant expression of His-tagged hARD1/NAA10 [Vo 2020]; recombinant expression of N-terminally His-tagged NatA in Spodoptera frugiperda Sf9 cells, coexpression of tagged HYPK [Deng 2020]; gene NAA10, real-time reverse transcription-PCR enzyme expression analysis [Xu 2016]; expression in HeLa cells [McTiernan 2021]
Purification in Homo sapiens: ribosomes of HEK-293 cells are isolated [Arnesen 2009]; recombinant His-tagged and maltose binding protein-tagged subunits hNaa15p, hNaa10p, and hNaa50p from Escherichia coli by nickel affinity chromatography [Arnesen 2010]; Ni-NTA resin column chromatography, Q ion exchange column chromatography, and S200 gel filtration [Magin 2016]; recombinant His-MBP-tagged wild-type and mutant Naa10 from Escherichia coli strain BL21 Star DE3 by affinity chromatography [Ree 2019]; recombinant GST-tagged wild-type and mutant Naa10 enzymes from Escherichia coli strain BL21 by glutathione affinity chromatography [Chien 2018]; recombinant His-tagged ARD1/Naa10 from Escherichia coli by nickel affinity chromatography, anion exchange chromatography, and gel filtration. After purification, rhARD1/NAA10 mainly exists in a high oligomeric state and has only a few monomers. Recombinant GST-tagged enzyme from Escherichia coli strain BL21 by glutathione affinity chromatography [Vo 2020]; recombinant His-tagged hARD1/NAA10 enzyme by nickel affinity chromatography, with or without anion exchange chromatography, followed by gel filtration, and dialysis, rhARD1/NAA10 aggregates during purification [Vo 2020]; recombinant His-tagged hNatA by affinity chromatography and gel filtration [Deng 2020]
Application in Homo sapiens: medicine (the enzyme is associated with Ogden syndrome) [Doerfel 2015]
Names used in Homo sapiens: hNaa16p [Arnesen 2009]; hNat2 [Arnesen 2009]; NatA Nalpha-terminal acetyltransferase [Arnesen 2009]; NatA [Arnesen 2010, Magin 2016, Doerfel 2015, McTiernan 2018, Ree 2019, Deng 2020, Lyon 2019, Medne 2021, McTiernan 2021, McTiernan 2022, Van Damme 2021]; NatA protein Nalpha-terminal-acetyltransferase complex [Arnesen 2010]; ARD1131 (enzyme variant) [Seo 2015]; NAA10/ARD1 (gene name of the catalytic subunit of NatA) [Magin 2016]; NAA15 (gene name of the auxillary subunit of NatA) [Magin 2016]; ARD1 [Kim 2006, Arnesen 2008, Doerfel 2015, Vo 2020]; ARD1131 (variant) [Kim 2006]; ARD1235 (variant) [Kim 2006]; arrest-defective protein 1 homologue [Doerfel 2015]; DXS707 [Doerfel 2015]; NAA10 (gene name, catalytic subunit of NatA) [Doerfel 2015]; Nalpha-acetyltransferase 10 [Doerfel 2015]; TE2 [Doerfel 2015]; NAA10 [Myklebust 2015, Ree 2019, Chien 2018, BRENDA reference 756642, Lee 2018, Vo 2020, Deng 2020, Xu 2016, Lyon 2019, McTiernan 2021, McTiernan 2022, Van Damme 2021]; NAA10-NAA15 [McTiernan 2018]; NAA10-NAA15 protein complex [McTiernan 2018]; NatA protein complex [McTiernan 2018]; N-alpha-acetyltransferase 10 [Ree 2019, Chien 2018, Lee 2018, Xu 2016]; N-alpha-acetyltransferase 15 [Ree 2019]; NAA10-NAA15 complex [Ree 2019]; NAA15 [Ree 2019, Deng 2020, Lyon 2019, McTiernan 2022, Van Damme 2021]; arrest defective 1 [Vo 2020]; hARD1 [Vo 2020]; see also EC 2.3.1.48 [Vo 2020]; N(alpha)-acetyltransferase 10 [Vo 2020]; N-terminal acetyltransferase [Vo 2020]; N-terminal acetyltransferase 10 [Vo 2020]; NAT [Vo 2020]; N-terminal acetyltransferase A [Deng 2020]; hNaa10 [Lyon 2019]; hNaa15 [Lyon 2019]; NAA15 (auxiliary subunit) [Medne 2021]

Protein in Schizosaccharomyces pombe: nat1 (O74985) [Liszczak 2013]; ard1 (Q9UTI3), nat1 (O74985) (NatA subunits ARD1 and Nat1) [Lyon 2019]
Substrates and products in Schizosaccharomyces pombe: acetyl-CoA + SASEAGVRWGRPVGRRRRP -> CoA + Nalpha-acetyl-SASEAGVRWGRPVGRRRRP [Liszczak 2013]; N-terminal acetylation (NTA) is an irreversible protein modification [Lyon 2019]
Cofactors in Schizosaccharomyces pombe: acetyl-CoA [Lyon 2019]
Inhibitors (-) in Schizosaccharomyces pombe: acetonyl-CoA [Liszczak 2013]; CoA-SASEA (CoA covalently linked to substrate peptide fragment Ser1-Ala2-Ser3-Glu4-Ala5) [Liszczak 2013]
IC50 in Schizosaccharomyces pombe: 0.0014 mM for CoA-SASEA (pH 8.0, 25°C) [Liszczak 2013]; 0.38 mM for acetonyl-CoA (pH 8.0, 25°C) [Liszczak 2013]
KM in Schizosaccharomyces pombe: 0.3 mM for SASEAGVRWGRPVGRRRRP (mutant K29A, pH 8.0, 25°C) [Liszczak 2013]; 0.33 mM for SASEAGVRWGRPVGRRRRP (mutant H111A, pH 8.0, 25°C) [Liszczak 2013]; 0.34 mM for SASEAGVRWGRPVGRRRRP (wild-type, pH 8.0, 25°C) [Liszczak 2013]; 0.34 mM for SASEAGVRWGRPVGRRRRP (mutant K29A/Y33A, pH 8.0, 25°C) [Liszczak 2013]; 0.38 mM for SASEAGVRWGRPVGRRRRP (mutant R113A, pH 8.0, 25°C) [Liszczak 2013]; 0.41 mM for SASEAGVRWGRPVGRRRRP (mutant E61A, pH 8.0, 25°C) [Liszczak 2013]; 0.41 mM for SASEAGVRWGRPVGRRRRP (mutant K59A/E62A, pH 8.0, 25°C) [Liszczak 2013]; 0.44 mM for SASEAGVRWGRPVGRRRRP (mutant E24Q, pH 8.0, 25°C) [Liszczak 2013]; 0.51 mM for SASEAGVRWGRPVGRRRRP (mutant K29A, pH 8.0, 25°C) [Liszczak 2013]; 0.52 mM for SASEAGVRWGRPVGRRRRP (mutant K59A/E61A, pH 8.0, 25°C) [Liszczak 2013]; 0.59 mM for SASEAGVRWGRPVGRRRRP (mutant E62A, pH 8.0, 25°C) [Liszczak 2013]; 0.6 mM for SASEAGVRWGRPVGRRRRP (mutant H72A, pH 8.0, 25°C) [Liszczak 2013]; 0.73 mM for SASEAGVRWGRPVGRRRRP (mutant Y26A, pH 8.0, 25°C) [Liszczak 2013]; 0.74 mM for SASEAGVRWGRPVGRRRRP (mutant P23A, pH 8.0, 25°C) [Liszczak 2013]; 0.75 mM for SASEAGVRWGRPVGRRRRP (mutant E24D, pH 8.0, 25°C) [Liszczak 2013]; 0.76 mM for SASEAGVRWGRPVGRRRRP (mutant K59A, pH 8.0, 25°C) [Liszczak 2013]; 0.77 mM for SASEAGVRWGRPVGRRRRP (mutant R80A, pH 8.0, 25°C) [Liszczak 2013]; 0.92 mM for SASEAGVRWGRPVGRRRRP (mutant H20A, pH 8.0, 25°C) [Liszczak 2013]; 1.85 mM for SASEAGVRWGRPVGRRRRP (mutant L22A, pH 8.0, 25°C) [Liszczak 2013]
kcat in Schizosaccharomyces pombe: 0.025 s-1 for SASEAGVRWGRPVGRRRRP (mutant E24Q, pH 8.0, 25°C) [Liszczak 2013]; 0.047 s-1 for SASEAGVRWGRPVGRRRRP (mutant Y26A, pH 8.0, 25°C) [Liszczak 2013]; 0.081 s-1 for SASEAGVRWGRPVGRRRRP (mutant L22A, pH 8.0, 25°C) [Liszczak 2013]; 0.19 s-1 for SASEAGVRWGRPVGRRRRP (mutant R113A, pH 8.0, 25°C) [Liszczak 2013]; 0.42 s-1 for SASEAGVRWGRPVGRRRRP (mutant E24D, pH 8.0, 25°C) [Liszczak 2013]; 0.44 s-1 for SASEAGVRWGRPVGRRRRP (mutant Y33A, pH 8.0, 25°C) [Liszczak 2013]; 0.61 s-1 for SASEAGVRWGRPVGRRRRP (mutant K29A/Y33A, pH 8.0, 25°C) [Liszczak 2013]; 0.73 s-1 for SASEAGVRWGRPVGRRRRP (mutant K59A/E62A, pH 8.0, 25°C) [Liszczak 2013]; 0.85 s-1 for SASEAGVRWGRPVGRRRRP (mutant R80A, pH 8.0, 25°C) [Liszczak 2013]; 1.1 s-1 for SASEAGVRWGRPVGRRRRP (mutant E61A, pH 8.0, 25°C) [Liszczak 2013]; 1.1 s-1 for SASEAGVRWGRPVGRRRRP (mutant E62A, pH 8.0, 25°C) [Liszczak 2013]; 1.5 s-1 for SASEAGVRWGRPVGRRRRP (mutant H20A, pH 8.0, 25°C) [Liszczak 2013]; 1.5 s-1 for SASEAGVRWGRPVGRRRRP (mutant K59A, pH 8.0, 25°C) [Liszczak 2013]; 1.7 s-1 for SASEAGVRWGRPVGRRRRP (mutant K59A/E61A, pH 8.0, 25°C) [Liszczak 2013]; 2 s-1 for SASEAGVRWGRPVGRRRRP (mutant H111A, pH 8.0, 25°C) [Liszczak 2013]; 2 s-1 for SASEAGVRWGRPVGRRRRP (mutant P23A, pH 8.0, 25°C) [Liszczak 2013]; 2.4 s-1 for SASEAGVRWGRPVGRRRRP (mutant H72A, pH 8.0, 25°C) [Liszczak 2013]; 3 s-1 for SASEAGVRWGRPVGRRRRP (wild-type, pH 8.0, 25°C) [Liszczak 2013]; 4.4 s-1 for SASEAGVRWGRPVGRRRRP (mutant K29A, pH 8.0, 25°C) [Liszczak 2013]
Function in Schizosaccharomyces pombe: evolution (there are seven known NAT types (NatA through NatG), each composed of one or more specific subunits and having specific substrates defined by the very first amino acid residue (serine, alanine, etc.)) [Lyon 2019]; metabolism (the enzyme is involved in the co-translational N-terminal protein modification process, overview) [Lyon 2019]; the NatA enzyme complex is composed of the subunits Naa10 and Naa15. ScNaa15 has a high degree of structural conservation with SpNaa15 and hNaa15 structures. SpNaa50 has a robust interaction with SpNatA that is maintained even in high salt concentrations (1 M NaCl) [Lyon 2019]; physiological function (N-terminal acetylation (NTA) is among the most widespread co-translational modifications found in eukaryotic proteins. NTA is carried out by N-terminal acetyltransferases (NATs), which catalyze the transfer of an acetyl moiety from acetyl coenzyme A to the N-terminal amino group of the nascent polypeptides as they emerge from the ribosome. NTA is an irreversible protein modification) [Lyon 2019]
Localisation in Schizosaccharomyces pombe: cytosol [Lyon 2019]; ribosome (near to) [Lyon 2019]
Variants in Schizosaccharomyces pombe: E24A (mutation in NatA, decrease in kcat, increase in Km value) [Liszczak 2013]; E24D (mutation in NatA, decrease in kcat, increase in Km value) [Liszczak 2013]; E24Q (mutation in NatA, decrease in kcat, increase in Km value) [Liszczak 2013]; E61A (mutation in NatA, decrease in kcat, increase in Km value) [Liszczak 2013]; E62A (mutation in NatA, decrease in kcat, increase in Km value) [Liszczak 2013]; H111A (mutation in NatA, decrease in kcat, Km value similar to wild-type) [Liszczak 2013]; H20A (mutation in NatA, decrease in kcat, increase in Km value) [Liszczak 2013]; H72A (mutation in NatA, decrease in kcat, increase in Km value) [Liszczak 2013]; K29A (mutation in NatA, increase in kcat, decrease in Km value) [Liszczak 2013]; K29A/Y33A (mutation in NatA, decrease in kcat, Km value similar to wild-type) [Liszczak 2013]; K59A (mutation in NatA, decrease in kcat, increase in Km value) [Liszczak 2013]; K59A/E61A (mutation in NatA, decrease in kcat, increase in Km value) [Liszczak 2013]; K59A/E62A (mutation in NatA, decrease in kcat, increase in Km value) [Liszczak 2013]; L22A (mutation in NatA, decrease in kcat, increase in Km value) [Liszczak 2013]; P23A (mutation in NatA, decrease in kcat, increase in Km value) [Liszczak 2013]; R113A (mutation in NatA, strong decrease in kcat, Km value similar to wild-type) [Liszczak 2013]; R80A (mutation in NatA, decrease in kcat, increase in Km value) [Liszczak 2013]; Y139A (mutation in NatA, dramaitc loss of activity) [Liszczak 2013]; Y26A (mutation in NatA, decrease in kcat, increase in Km value) [Liszczak 2013]; Y33A (mutation in NatA, decrease in kcat, increase in Km value) [Liszczak 2013]
Subunits in Schizosaccharomyces pombe: the NatA enzyme complex is composed of the subunits Naa10 and Naa15 [Lyon 2019]
Molecular weight in Schizosaccharomyces pombe: 100000 Da (holo-NatA complex) [Lyon 2019]
Crystal structure in Schizosaccharomyces pombe: structure of the 100 kDa holo-NatA complex in the absence and presence of a bisubstrate peptide-CoA conjugate inhibitor, and structure of the uncomplexed Naa10p catalytic subunit. The NatA-Naa15p auxiliary subunit contains 13 TPR motifs and adopts a ring-like topology that wraps around the NatA-Naa10p subunit, an interaction that alters the Naa10p active site for substrate-specific acetylation [Liszczak 2013]; holo-NatA complex in the absence and presence of a bisubstrate peptide-CoA-conjugate inhibitor, as well as the uncomplexed Naa10p catalytic subunit, X-ray diffraction structure determination and analysis [Lyon 2019]
Names used in Schizosaccharomyces pombe: NAT1 [Liszczak 2013]; NatA [Liszczak 2013, Lyon 2019]; ARD1 [Lyon 2019]; NAA10 [Lyon 2019]; NAA15 [Lyon 2019]; SpNaa10 [Lyon 2019]; SpNaa15 [Lyon 2019]

Protein in Mus musculus: studied in [Sugiura 2003, DePaolo 2016]; Naa10 (Q9QY36) [Ohkawa 2008, Kim 2006, Yoon 2014, Xu 2016]; Naa11 (Q3UX61), Naa10 (Q9QY36) [Lee 2018]
Natural substrates and products in Mus musculus: acetyl-CoA + [Runx2] -> [Runx2]-N-terminal-N6-acetyl-L-lysine + CoA (NAA10 acetylates Runx2 at Lys225) [Yoon 2014]; acetyl-CoA + an N-terminal-lysinyl-[androgen receptor] -> an N-terminal-Nalpha-acetyl-lysinyl-[androgen receptor] + CoA (ARD1 acetylates androgen receptor at lysine 618) [DePaolo 2016]
Substrates and products in Mus musculus: ARD1 and NAT1 constitute an N-acetyltransferase complex where ARD1 holds the enzymatic activity of the complex. The ARD1-NAT1 complex mediates N-terminal acetylation of nascent polypeptides that emerge from ribosomes after translation. ARD1 may also acetylate the internal lysine residues of proteins [Ohkawa 2008]; acetylation of alpha-tubulin [Lee 2018]
Cofactors in Mus musculus: acetyl-CoA [Xu 2016]
Function in Mus musculus: malfunction (Aenzyme knockdown significantly reduces dendritic extension in cultured Purkinje cells) [Ohkawa 2008]; physiological function (the ARD1-NAT1 complex has acetyltransferase activity against microtubules in dendrites and regulates dendritic arborization in neuronal cells) [Ohkawa 2008]; metabolism (ARD1 variants have different effects on hypoxia-inducible factor-1alpha stability and acetylation) [Kim 2006]; physiological function (the enzyme controls osteoblast differentiation and bone formation as a feedback regulator of Runt-related transcription factor 2) [Yoon 2014]; malfunction (overexpression of Naa10 in mice results in the delayed closure of calvarial fontanels and reduced bone density, osteoblast surfaces and mRNA levels of the osteoblastogenic genes in calvaria. In contrast, Naa10 deficient mice display calvarial and femoral bone development to a greater extent on postnatal day 3) [Lee 2018]; physiological function (importance of NAA10 catalytic activity in mouse development. The potential role of NAA10 varies depending on transcriptional levels in different tissues and embryonic stages during development. Naa10 homologue Naa11 has a role in the cellular differentiation process while Naa10 has a role in the cellular proliferation process. The differential expression pattern of Naa10 and Naa11 suggests that Naa11 is complementary to Naa10 at least in the mice and that its biological role can be important in spermiogenesis or cellular processes) [Lee 2018]; physiological function (importance of NAA10 catalytic activity in mouse development. The potential role of NAA10 varies depending on transcriptional levels in different tissues and embryonic stages during development. Naa10 homologue Naa11 has a role in the cellular differentiation process while Naa10 has a role in the cellular proliferation process. The differential expression pattern of Naa10 and Naa11 suggests that Naa11 is complementary to Naa10 at least in the mice and that its biological role can be important in spermiogenesis or cellular processes. Naa10 is known to regulate cellular processes, and its effects are not only catalyzed through its major activity as a NAT but also through the N-epsilon-acetylation of several proteins. The N-epsilon-acetyl-activity of Naa10 requires auto-acetylation. This requirement is similar to that of other acetyltransferases, which acetylate themselves for their catalytic and functional activities. Naa10 plays an important role in osteoblast differentiation and the early phases of bone formation. Naa10 counteracts HDAC6 by acetylating alpha-tubulin, thereby promoting MT stability for dendritic development) [Lee 2018]
Function in Mus musculus: malfunction (measuring the different time points of gene expression upon Naa10 siRNA treatment, NTN1 and its receptor UNC5B are found to be the most dramatically overexpressed among the genes involved in morphogenesis) [Xu 2016]; physiological function (N-alpha-acetyltransferase 10 (Naa10) is the catalytic subunit of N-acetyltransferase A (NatA), it catalyzes N-alpha-acetylation, epsilon-acetylation, as well as autoacetylation. The alpha (N-terminal) acetyltransferase functions as a major modulator of cell growth and differentiation. Potential function of Naa10 in cell morphogenesis. Negative regulation of Naa10 towards NTN1 and its receptor UNC5B are detected upon treatment of all-trans retinoid acid, usedto induce morphological differentiation. UNC-5 Homolog B (UNC5b), a dependence receptor of netrin-1, plays an essential role in mediating the repulsive effect of axonal migration and blood vessel formation through association with its ligand netrin-1 (NTN1). In addition, UNC5B has also been indicated as a putative tumor suppressor gene in numerous cancers) [Xu 2016]
Expression in Mus musculus: down-regulated (throughout brain development, NAT1 and ARD1 are down-regulated as neurons differentiate) [Sugiura 2003]; up-regulated (throughout brain development, NAT1 and ARD1 are highly expressed in areas of cell division and migration) [Sugiura 2003]; up-regulated (enzyme expression increases during dendritic development) [Ohkawa 2008]; down-regulated (in mouse, the expression of Naa10 is downregulated during meiosis) [Lee 2018]; up-regulated (in mouse, the expression of Naa11 is upregulated during meiosis) [Lee 2018]
Localisation in Mus musculus: dendrite [Ohkawa 2008]
Source tissue in Mus musculus: brain [Sugiura 2003, Ohkawa 2008]; embryonic carcinoma cell [Sugiura 2003]; heart [Sugiura 2003]; kidney [Sugiura 2003, Lee 2018]; liver [Sugiura 2003, Lee 2018]; lung [Sugiura 2003, Lee 2018]; P-19 cell [Sugiura 2003]; skin [Sugiura 2003, Lee 2018]; spleen [Sugiura 2003]; stomach [Sugiura 2003]; testis [Sugiura 2003]; thymus [Sugiura 2003]; Purkinje cell [Ohkawa 2008]; C2C12 cell [Yoon 2014]; MC3T3-E1 cell [Yoon 2014]; DU-145 cell [DePaolo 2016]; bone [Lee 2018]; brain (during brain development in mouse, Naa10 and Naa15 (the auxiliary subunit of NatA) are highly expressed in regions rich in proliferating and migrating cells, such as the ventricular zone, neocortex, olfactory bulb, and hippocampus. The expression of both genes is downregulated as neurons differentiate and mitotic and migratory activities subside. Then, once again, their expression increases during postnatal development in the hippocampus and during the neuronal dendritic development of Purkinje cells (PCs) in the cerebellum. This finding indicates that the regulation of expression of both genes is related to neuronal development, especially in the hippocampus and in the PCs of the cerebellum) [Lee 2018]; cerebellar Purkinje cell [Lee 2018]; colon [Lee 2018]; hippocampus [Lee 2018]; NAA10 and NAA11 display opposite expression patterns during spermatogenesis. No expression of Naa11 in premeiotic spermatogonia [Lee 2018]; tissue-specific expression of Naa10 during different developmental stages in C57BL6/J mice [Lee 2018]; NB-4 cell (NAA10 expression decreases with the induction of differentiation in NB4 cells, but the level of NAA11 remains unchanged) [Lee 2018]; neuron [Lee 2018]; occipital lobe [Lee 2018]; olfactory bulb [Lee 2018]; osteoblast [Lee 2018]; parietal lobe [Lee 2018]; spermatogonium (Naa10 is expressed in premeiotic spermatogonia) [Lee 2018]; spinal cord [Lee 2018]; testis (NAA11, a homologue of NAA10, is predominantly expressed in mouse testis) [Lee 2018]; testis (NAA11, a homologue of NAA10, is predominantly expressed in mouse testis. NAA10 and NAA11 display opposite expression patterns during spermatogenesis) [Lee 2018]; tongue [Lee 2018]; uterus [Lee 2018]; embryo (caudal half region, immortalized embryonic endothelial cells) [Xu 2016]; endothelial cell (immortalized embryonic endothelial cells) [Xu 2016]
Variants in Mus musculus: silencing of mouse immortalized embryonic endothelial cells [Xu 2016]
Subunits in Mus musculus: x * 30000, FLAG-tagged enzyme, SDS-PAGE [Ohkawa 2008]; x * 35000, SDS-PAGE [Yoon 2014]
Molecular weight in Mus musculus: 30000 Da [Ohkawa 2008]; 35000 Da (x * 35000, SDS-PAGE) [Yoon 2014]
Names used in Mus musculus: ARD1 (NAT1 and its co-subunit ARD1 assemble to form a functional acetyltransferase) [Sugiura 2003]; NAT1 (NAT1 and its co-subunit ARD1 assemble to form a functional acetyltransferase) [Sugiura 2003]; ARD1 [Ohkawa 2008, Kim 2006, DePaolo 2016]; ARD1198 (variant) [Kim 2006]; ARD1225 (variant) [Kim 2006]; ARD1235 (variant) [Kim 2006]; N-alpha-acetyltransferase 10 [Yoon 2014, Lee 2018, Xu 2016]; NAA10 [Yoon 2014, Lee 2018, Xu 2016]; arrest-defective protein 1 [DePaolo 2016]; Ard1b [Lee 2018]; ARD2 [Lee 2018]; N-alpha-acetyltransferase 11 [Lee 2018]; NAA11 [Lee 2018]

References:
[Sugiura 2003] Sugiura, N.; Adams, S.M.; Corriveau, R.A. An evolutionarily conserved N-terminal acetyltransferase complex associated with neuronal development (2003), J. Biol. Chem., 278, 40113-40120.
[Arnesen 2009] Arnesen, T.; Gromyko, D.; Kagabo, D.; Betts, M.; Starheim, K.; Varhaug, J.; Anderson, D.; Lillehaug, J. A novel human NatA Nα-terminal acetyltransferase complex: HNaa16p-hNaa10p (hNat2-hArd1) (2009), BMC Biochem., 10, 15.
[Ohkawa 2008] Ohkawa, N.; Sugisaki, S.; Tokunaga, E.; Fujitani, K.; Hayasaka, T.; Setou, M.; Inokuchi, K. N-acetyltransferase ARD1-NAT1 regulates neuronal dendritic development (2008), Genes Cells, 13, 1171-1183.
[Arnesen 2010] Arnesen, T.; Starheim, K.K.; Van Damme, P.; Evjenth, R.; Dinh, H.; Betts, M.J.; Ryningen, A.; Vandekerckhove, J.; Gevaert, K.; Anderson, D. The chaperone-like protein HYPK acts together with NatA in cotranslational N-terminal acetylation and prevention of Huntingtin aggregation (2010), Mol. Cell. Biol., 30, 1898-1909.
[Seo 2015] Seo, J.H.; Park, J.H.; Lee, E.J.; Kim, K.W. Different subcellular localizations and functions of human ARD1 variants (2015), Int. J. Oncol., 46, 701-707.
[Magin 2016] Magin, R.S.; March, Z.M.; Marmorstein, R. The N-terminal acetyltransferase Naa10/ARD1 does not acetylate lysine residues (2016), J. Biol. Chem., 291, 5270-5277.
[Liszczak 2013] Liszczak, G.; Goldberg, J.M.; Foyn, H.; Petersson, E.J.; Arnesen, T.; Marmorstein, R. Molecular basis for N-terminal acetylation by the heterodimeric NatA complex (2013), Nat. Struct. Mol. Biol., 20, 1098-1105.
[Kim 2006] Kim, S.H.; Park, J.A.; Kim, J.H.; Lee, J.W.; Seo, J.H.; Jung, B.K.; Chun, K.H.; Jeong, J.W.; Bae, M.K.; Kim, K.W. Characterization of ARD1 variants in mammalian cells (2006), Biochem. Biophys. Res. Commun., 340, 422-427.
[Arnesen 2008] Arnesen, T.; Thompson, P.R.; Varhaug, J.E.; Lillehaug, J.R. The protein acetyltransferase ARD1: a novel cancer drug target? (2008), Curr. Cancer Drug Targets, 8, 545-553.
[Doerfel 2015] Doerfel, M.J.; Lyon, G.J. The biological functions of Naa10 - From amino-terminal acetylation to human disease (2015), Gene, 567, 103-131.
[Yoon 2014] Yoon, H.; Kim, H.L.; Chun, Y.S.; Shin, D.H.; Lee, K.H.; Shin, C.S.; Lee, D.Y.; Kim, H.H.; Lee, Z.H.; Ryoo, H.M.; Lee, M.N.; Oh, G.T.; Park, J.W. NAA10 controls osteoblast differentiation and bone formation as a feedback regulator of Runx2 (2014), Nat. Commun., 5, 5176.
[Myklebust 2015] Myklebust, L.; Stove, S.; Arnesen, T. Naa10 in development and disease (2015), Oncotarget, 6, 34041-34042.
[DePaolo 2016] DePaolo, J.S.; Wang, Z.; Guo, J.; Zhang, G.; Qian, C.; Zhang, H.; Zabaleta, J.; Liu, W. Acetylation of androgen receptor by ARD1 promotes dissociation from HSP90 complex and prostate tumorigenesis (2016), Oncotarget, 7, 71417-71428.
[McTiernan 2018] McTiernan, N.; Stoeve, S.I.; Aukrust, I.; Marli, M.T.; Myklebust, L.M.; Houge, G.; Arnesen, T. NAA10 dysfunction with normal NatA-complex activity in a girl with non-syndromic ID and a de novo NAA10 p.(V111G) variant - a case report (2018), BMC Med. genet., 19, 47 .
[Ree 2019] Ree, R.; Geithus, A.S.; Toerring, P.M.; Soerensen, K.P.; Damkjaer, M.; Damkjaer, M.; Lynch, S.A.; Arnesen, T. A novel NAA10 p.(R83H) variant with impaired acetyltransferase activity identified in two boys with ID and microcephaly (2019), BMC Med. Genet., 20, 101 .
[Chien 2018] Chien, M.H.; Lee, W.J.; Yang, Y.C.; Tan, P.; Pan, K.F.; Liu, Y.C.; Tsai, H.C.; Hsu, C.H.; Wen, Y.C.; Hsiao, M.; Hua, K.T. N-alpha-acetyltransferase 10 protein promotes metastasis by stabilizing matrix metalloproteinase-2 protein in human osteosarcomas (2018), Cancer Lett., 433, 86-98.
[BRENDA reference 756642] BRENDA reference 756642 
[Lee 2018] Lee, M.N.; Kweon, H.Y.; Oh, G.T. N-alpha-acetyltransferase 10 (NAA10) in development the role of NAA10 (2018), Exp. Mol. Med., 50, 1-11 .
[Vo 2020] Vo, T.T.L.; Park, J.H.; Lee, E.J.; Nguyen, Y.T.K.; Han, B.W.; Nguyen, H.T.T.; Mun, K.C.; Ha, E.; Kwon, T.K.; Kim, K.W.; Jeong, C.H.; Seo, J.H. Characterization of lysine acetyltransferase activity of recombinant human ARD1/NAA10 (2020), Molecules, 25, 588 .
[Deng 2020] Deng, S.; McTiernan, N.; Wei, X.; Arnesen, T.; Marmorstein, R. Molecular basis for N-terminal acetylation by human NatE and its modulation by HYPK (2020), Nat. Commun., 11, 818 .
[Xu 2016] Xu, H.; Han, Y.; Liu, B.; Li, R. Unc-5 homolog B (UNC5B) is one of the key downstream targets of N-alpha-acetyltransferase 10 (Naa10) (2016), Sci. Rep., 6, 38508 .
[Lyon 2019] Lyon, G. From molecular understanding to organismal biology of N-terminal acetyltransferases (2019), Structure, 27, 1053-1055 .
[Medne 2021] Medne, L.; Ahrens-Nicklas, R.C. Variants in NAA15 cause pediatric hypertrophic cardiomyopathy (2021), Am. J. Med. Genet. A, 185, 228-233.
[McTiernan 2021] McTiernan, N.; Gill, H.; Prada, C.E.; Pachajoa, H.; Lores, J.; Lores, J.; Arnesen, T. NAA10 p.(N101K) disrupts N-terminal acetyltransferase complex NatA and is associated with developmental delay and hemihypertrophy (2021), Eur. J. Hum. Genet., 29, 280-288.
[McTiernan 2022] McTiernan, N.; Tranebjaerg, L.; Bjrheim, A.S.; Hogue, J.S.; Wilson, W.G.; Schmidt, B.; Boerrigter, M.M.; Nybo, M.L.; Smeland, M.F.; Tuemer, Z.; Arnesen, T. Biochemical analysis of novel NAA10 variants suggests distinct pathogenic mechanisms involving impaired protein N-terminal acetylation (2022), Hum. Genet., 141, 1355-1369.
[Van Damme 2021] Van Damme, P. Charting the N-terminal acetylome A comprehensive map of human NatA substrates (2021), Int. J. Mol. Sci., 22, 10692.